MNXR104330: L-alanine/L-serine Na-dependent exchange (Ser-L in)

Reaction: L-alanine (MNXM1105732) [side 1] + Na(+) (MNXM27) [side 2] + L-serine (MNXM737787) [side 2] = L-alanine (MNXM1105732) [side 2] + Na(+) (MNXM27) [side 1] + L-serine (MNXM737787) [side 1]
Mass and charge balanced. Transport between compartments.
Compounds:
- L-alanine (MNXM1105732; chebi:57972), C3H7NO2, charge 0, SMILES C[C@H]([NH3+])C(=O)[O-]
- Na(+) (MNXM27; chebi:29101), Na, charge 1, SMILES [Na+]
- L-serine (MNXM737787; chebi:33384), C3H7NO3, charge 0, SMILES [NH3+][C@@H](CO)C(=O)[O-]

The same reaction in each source database:
- BiGG SERALANaEx (L-alanine/L-serine Na-dependent exchange (Ser-L in)): Sodium [cytosol] + L-Serine [cytosol] + L-Alanine [extracellular] = L-Alanine [cytosol] + Sodium [extracellular] + L-Serine [extracellular]
- VMH SERALANaEx: Sodium [extracellular] + L-alanine [cytosol] + L-serine [extracellular] => Sodium [cytosol] + L-alanine [extracellular] + L-serine [cytosol]
